Pathway figure: Molecular Analysis of the Aminopeptidase P-Related Domain of PID-5 from Caenorhabditis elegans
Paper: A Molecular Analysis of the Aminopeptidase P-Related Domain of PID-5 from Caenorhabditis elegans. Anna C. Lloyd, et al. Biomolecules. 2023 Jul;13(7):1132. PMC10377022, F1
Automatic matches of the figure's words to Caenorhabditis elegans gene names (unchecked): prg-1, pid-2, pid-4, pid-5

Caption: Modular mechanism of the Piwi/piRNA pathway in C. elegans (PRG-1/21U RNA) for multigenerational transposable element silencing in the germline. (A) Transcription of 21U RNA precursors, small 25–26-nucleotide-long RNAs. (B) Truncation of two 5’ precursor bases leave a 5’-uridine and further truncation at 3’-end creates mature 21U-RNA. (C) The cognate 21 nucleotide’s long, 5’-uridine, mature 21U RNAs are bound to PRG-1. (D) PRG-1/21U RNA complex scans germline transcripts, recognising the target mRNA via imperfect base-pair complementarity and recruits RNA-dependent RNA polymerase (RdRP) to the target. (E) PID-4 and PID-5 proteins interact with PID-2 and are hypothesised to play a role in controlling RdPR activity. (F) RdRP uses the targeted transcript for synthesis of complementary 22G RNAs that reinforce the PRG-1-initiated silencing mechanism. (G) 22G RNAs are loaded onto worm-specific argonaute proteins (WAGOs) and are transported to the nucleus for epigenetic silencing. (H) The 22G RNA/WAGO complex initiates silencing through deposition of heterochromatic marks at the target in a way that lasts several generations in a process termed RNA-induced epigenetic gene silencing (RNAe). The way in which the silencing becomes PRG-1-independent is currently unknown. Adapted from Ref. [].
